Accumulation of unrepaired mtDNA damage results in mitochondrial dysfunction
Consequences of Compromised Mitochondrial Genome Integrity. Margaret A. Gustafson, et al. DNA Repair (Amst). ;93:102916-102916. PMC7587307, F2

mtDNA is susceptible to damage from both exogenous and endogenous sources (A). Oxidative damage to mtDNA is generally repaired through a BER pathway. Mitochondria lack mismatch repair (MMR), ribonucleotide excision repair (RER), end-joining, or nucleotide excision repair (NER) pathways [,]. For this reason, intrinsic replication errors not corrected by the Pol γ exonuclease, misincorporated ribonucleotides, and damage from radiation and environmental toxins are not repaired (B). Disease variants of the nuclear-encoded mtDNA replication machinery can also introduce damage (C). Damaged mtDNA has several fates (D). In the absence of repair pathways, mtDNA may accumulate point mutations and deletions. Furthermore, the pool of mtDNA may shrink as a result of damage or blocks to replication, yielding mtDNA depletion. Collectively, these outcomes may lead to mitochondrial dysfunction and loss of membrane potential (ΔΨ) [] (E). Dysfunctional mitochondria may be cleared through mitophagy (F). Combined with enhanced mitochondrial biogenesis and replication of undamaged mtDNA molecules, mitophagy helps to recover mitochondrial function. However, recovery may not be possible in cases of extreme depletion or damage.
